Organism: Homo sapiens
Source: GPCRdb, functional category of intercellular communication
Parent category: receptor

Members (1):
1. QRFPR

Category: class a rhodopsin peptide peptide p518